demethoxyfumitremorgin C (cpd33241) in ModelSEED biochemistry

formula C21H23N3O2, charge 0, mass 349.432; SMILES CC(C)=C[C@H]1c2[nH]c3ccccc3c2C[C@H]2C(=O)N3CCC[C@H]3C(=O)N21; InChIKey LQXCSIKDOISJTI-BZSNNMDCSA-N

Synonyms: (5aS,12S,14aS)-12-(2-methylprop-1-en-1-yl)-1,2,3,5a,6,11,12,14a-octahydro-5H,14H-pyrrolo[1'',2'':4',5']pyrazino[1',2':1,6]pyrido[3,4-b]indole-5,14-dione

MetaCyc CPD-15267; ChEBI 72767

Formed in:
- O2 + Reduced flavin + Tryprostatin B <=> 2 H2O + H+ + Flavin + demethoxyfumitremorgin C (rxn45466)
- NADPH + O2 + H+ + Tryprostatin B => 2 H2O + NADP + demethoxyfumitremorgin C (rxn50447)
Consumed in:
- demethoxyfumitremorgin C => Fumitremorgin C (rxn41848)